RHEA:61192: myricetin 3-O-[beta-D-glucosyl-(1->2)-alpha-L-rhamnoside] + (E)-4-coumaroyl-CoA = myricetin 3-O-[(6-O-(E)-4-coumaroyl-beta-D-glucosyl)-(1->2)-alpha-L-rhamnoside] + CoA + H(+)

Participants:
- myricetin 3-O-[beta-D-glucosyl-(1->2)-alpha-L-rhamnoside] [myricetin 3-O-[β-D-glucosyl-(1→2)-α-L-rhamnoside](1−)]: CHEBI:144429; formula C27H29O17, charge -1; SMILES C[C@@H]1O[C@@H](Oc2c(-c3cc(O)c(O)c(O)c3)oc3cc([O-])cc(O)c3c2=O)[C@H](O[C@@H]2O[C@H](CO)[C@@H](O)[C@H](O)[C@H]2O)[C@H](O)[C@H]1O
- (E)-4-coumaroyl-CoA [trans-4-coumaroyl-CoA(4−)]: CHEBI:85008; formula C30H38N7O18P3S, charge -4; SMILES CC(C)(COP(=O)([O-])OP(=O)([O-])OC[C@H]1O[C@@H](n2cnc3c(N)ncnc32)[C@H](O)[C@@H]1OP(=O)([O-])[O-])[C@@H](O)C(=O)NCCC(=O)NCCSC(=O)/C=C/c1ccc(O)cc1
- myricetin 3-O-[(6-O-(E)-4-coumaroyl-beta-D-glucosyl)-(1->2)-alpha-L-rhamnoside] [myricetin 3-O-[(6-O-trans-4-coumaroyl-β-D-glucosyl)-(1→2)-α-L-rhamnoside](2−)]: CHEBI:144445; formula C36H34O19, charge -2; SMILES C[C@@H]1O[C@@H](Oc2c(-c3cc(O)c(O)c(O)c3)oc3cc([O-])cc([O-])c3c2=O)[C@H](O[C@@H]2O[C@H](COC(=O)/C=C/c3ccc(O)cc3)[C@@H](O)[C@H](O)[C@H]2O)[C@H](O)[C@H]1O
- CoA [coenzyme A(4−)]: CHEBI:57287; formula C21H32N7O16P3S, charge -4; SMILES CC(C)(COP(=O)([O-])OP(=O)([O-])OC[C@H]1O[C@@H](n2cnc3c(N)ncnc32)[C@H](O)[C@@H]1OP(=O)([O-])[O-])[C@@H](O)C(=O)NCCC(=O)NCCS
- H(+) [hydron]: CHEBI:15378; formula H, charge 1; SMILES [H+]
Reaction SMILES (left to right): C[C@@H]1O[C@@H](O/C2=C(\C3=CC(O)=C(O)C(O)=C3)OC3=C(C2=O)C(O)=CC([O-])=C3)[C@H](O[C@@H]2O[C@H](CO)[C@@H](O)[C@H](O)[C@H]2O)[C@H](O)[C@H]1O.CC(C)(COP(=O)([O-])OP(=O)([O-])OC[C@H]1O[C@@H](N2C=NC3=C2N=CN=C3N)[C@H](O)[C@@H]1OP(=O)([O-])[O-])[C@@H](O)C(=O)NCCC(=O)NCCSC(=O)/C=C/C1=CC=C(O)C=C1>>C[C@@H]1O[C@@H](OC2=C(C3=CC(O)=C(O)C(O)=C3)OC3=C(C2=O)C([O-])=CC([O-])=C3)[C@H](O[C@@H]2O[C@H](COC(=O)/C=C/C3=CC=C(O)C=C3)[C@@H](O)[C@H](O)[C@H]2O)[C@H](O)[C@H]1O.CC(C)(COP(=O)([O-])OP(=O)([O-])OC[C@H]1O[C@@H](N2C=NC3=C2N=CN=C3N)[C@H](O)[C@@H]1OP(=O)([O-])[O-])[C@@H](O)C(=O)NCCC(=O)NCCS.[H+]
Status: approved, chemically balanced.

Literature: PMID:29967287
